URI complex

Organism: Homo sapiens

Subunits:
Cullin-1 (CUL1, UniProt Q13616). Core component of multiple cullin-RING-based SCF (SKP1-CUL1-F-box protein) E3 ubiquitin-protein ligase complexes, which mediate the ubiquitination of proteins involved in cell cycle progression, signal transduction and transcription. In the SCF complex, serves as a rigid scaffold that organizes the SKP1-F-box protein and RBX1 subunits. May contribute to catalysis through positioning of the substrate and the ubiquitin-conjugating enzyme. The E3 ubiquitin-protein ligase activity of the complex is dependent on the neddylation of the cullin subunit and exchange of the substrate recognition component is mediated by TIP120A/CAND1. The functional specificity of the SCF complex depends on the F-box protein as substrate recognition component. SCF(BTRC) and SCF(FBXW11) direct ubiquitination of CTNNB1 and participate in Wnt signaling. SCF(FBXW11) directs ubiquitination of phosphorylated NFKBIA. SCF(BTRC) directs ubiquitination of NFKBIB, NFKBIE, ATF4, SMAD3, SMAD4, CDC25A, FBXO5 and probably NFKB2. SCF(SKP2) directs ubiquitination of phosphorylated CDKN1B/p27kip and is involved in regulation of G1/S transition. SCF(SKP2) directs ubiquitination of ORC1, CDT1, RBL2, ELF4, CDKN1A, RAG2, FOXO1A, and probably MYC and TAL1. SCF(FBXW7) directs ubiquitination of cyclin E, NOTCH1 released notch intracellular domain (NICD), and probably PSEN1. SCF(FBXW2) directs ubiquitination of GCM1. SCF(FBXO32) directs ubiquitination of MYOD1. SCF(FBXO7) directs ubiquitination of BIRC2 and DLGAP5. SCF(FBXO33) directs ubiquitination of YBX1. SCF(FBXO1) directs ubiquitination of BCL6 and DTL but does not seem to direct ubiquitination of TP53. SCF(BTRC) mediates the ubiquitination of NFKBIA at 'Lys-21' and 'Lys-22'; the degradation frees the associated NFKB1-RELA dimer to translocate into the nucleus and to activate transcription. SCF(CCNF) directs ubiquitination of CCP110. SCF(FBXL3) and SCF(FBXL21) direct ubiquitination of CRY1 and CRY2. SCF(FBXO9) direct ubiquitination of TTI1 and TELO2. SCF(FBXO10) directs ubiquitination of BCL2.
Prefoldin subunit 2 (PFDN2, UniProt Q9UHV9). Binds specifically to cytosolic chaperonin (c-CPN) and transfers target proteins to it. Binds to nascent polypeptide chain and promotes folding in an environment in which there are many competing pathways for nonnative proteins.
DNA-directed RNA polymerases I, II, and III subunit RPABC1 (POLR2E, UniProt P19388). DNA-dependent RNA polymerase catalyzes the transcription of DNA into RNA using the four ribonucleoside triphosphates as substrates. Common component of RNA polymerases I, II and III which synthesize ribosomal RNA precursors, mRNA precursors and many functional non-coding RNAs, and small RNAs, such as 5S rRNA and tRNAs, respectively. Pol II is the central component of the basal RNA polymerase II transcription machinery. Pols are composed of mobile elements that move relative to each other. In Pol II, POLR2E/RPB5 is part of the lower jaw surrounding the central large cleft and thought to grab the incoming DNA template. Seems to be the major component in this process (By similarity).
Unconventional prefoldin RPB5 interactor 1 (URI1, UniProt O94763). Involved in gene transcription regulation. Acts as a transcriptional repressor in concert with the corepressor UXT to regulate androgen receptor (AR) transcription. May act as a tumor suppressor to repress AR-mediated gene transcription and to inhibit anchorage-independent growth in prostate cancer cells. Required for cell survival in ovarian cancer cells. Together with UXT, associates with chromatin to the NKX3-1 promoter region. Antagonizes transcriptional modulation via hepatitis B virus X protein.
RuvB-like 1 (RUVBL1, UniProt Q9Y265), EC 3.6.4.12. Possesses single-stranded DNA-stimulated ATPase and ATP-dependent DNA helicase (3' to 5') activity; hexamerization is thought to be critical for ATP hydrolysis and adjacent subunits in the ring-like structure contribute to the ATPase activity. Component of the NuA4 histone acetyltransferase complex which is involved in transcriptional activation of select genes principally by acetylation of nucleosomal histones H4 and H2A. This modification may both alter nucleosome - DNA interactions and promote interaction of the modified histones with other proteins which positively regulate transcription. This complex may be required for the activation of transcriptional programs associated with oncogene and proto-oncogene mediated growth induction, tumor suppressor mediated growth arrest and replicative senescence, apoptosis, and DNA repair. The NuA4 complex ATPase and helicase activities seem to be, at least in part, contributed by the association of RUVBL1 and RUVBL2 with EP400. NuA4 may also play a direct role in DNA repair when recruited to sites of DNA damage. Proposed core component of the chromatin remodeling INO80 complex which is involved in transcriptional regulation, DNA replication and probably DNA repair. Plays an essential role in oncogenic transformation by MYC and also modulates transcriptional activation by the LEF1/TCF1-CTNNB1 complex. Essential for cell proliferation. May be able to bind plasminogen at cell surface and enhance plasminogen activation.
RuvB-like 2 (RUVBL2, UniProt Q9Y230), EC 3.6.4.12. Possesses single-stranded DNA-stimulated ATPase and ATP-dependent DNA helicase (5' to 3') activity; hexamerization is thought to be critical for ATP hydrolysis and adjacent subunits in the ring-like structure contribute to the ATPase activity. Component of the NuA4 histone acetyltransferase complex which is involved in transcriptional activation of select genes principally by acetylation of nucleosomal histones H4 and H2A. This modification may both alter nucleosome - DNA interactions and promote interaction of the modified histones with other proteins which positively regulate transcription. This complex may be required for the activation of transcriptional programs associated with oncogene and proto-oncogene mediated growth induction, tumor suppressor mediated growth arrest and replicative senescence, apoptosis, and DNA repair. The NuA4 complex ATPase and helicase activities seem to be, at least in part, contributed by the association of RUVBL1 and RUVBL2 with EP400. NuA4 may also play a direct role in DNA repair when recruited to sites of DNA damage. Proposed core component of the chromatin remodeling INO80 complex which is involved in transcriptional regulation, DNA replication and probably DNA repair. Plays an essential role in oncogenic transformation by MYC and also modulates transcriptional activation by the LEF1/TCF1-CTNNB1 complex. May also inhibit the transcriptional activity of ATF2.
S-phase kinase-associated protein 1 (SKP1, UniProt P63208). Essential component of the SCF (SKP1-CUL1-F-box protein) ubiquitin ligase complex, which mediates the ubiquitination of proteins involved in cell cycle progression, signal transduction and transcription. In the SCF complex, serves as an adapter that links the F-box protein to CUL1. The functional specificity of the SCF complex depends on the F-box protein as substrate recognition component. SCF(BTRC) and SCF(FBXW11) direct ubiquitination of CTNNB1 and participate in Wnt signaling. SCF(FBXW11) directs ubiquitination of phosphorylated NFKBIA. SCF(BTRC) directs ubiquitination of NFKBIB, NFKBIE, ATF4, SMAD3, SMAD4, CDC25A, FBXO5 and probably NFKB2. SCF(SKP2) directs ubiquitination of phosphorylated CDKN1B/p27kip and is involved in regulation of G1/S transition. SCF(SKP2) directs ubiquitination of ORC1, CDT1, RBL2, ELF4, CDKN1A, RAG2, FOXO1A, and probably MYC and TAL1. SCF(FBXW7) directs ubiquitination of cyclin E, NOTCH1 released notch intracellular domain (NICD), and probably PSEN1. SCF(FBXW2) directs ubiquitination of GCM1. SCF(FBXO32) directs ubiquitination of MYOD1. SCF(FBXO7) directs ubiquitination of BIRC2 and DLGAP5. SCF(FBXO33) directs ubiquitination of YBX1. SCF(FBXO11) directs ubiquitination of BCL6 and DTL but does not seem to direct ubiquitination of TP53. SCF(BTRC) mediates the ubiquitination of NFKBIA at 'Lys-21' and 'Lys-22'; the degradation frees the associated NFKB1-RELA dimer to translocate into the nucleus and to activate transcription. SCF(CCNF) directs ubiquitination of CCP110. SCF(FBXL3) and SCF(FBXL21) direct ubiquitination of CRY1 and CRY2. SCF(FBXO9) direct ubiquitination of TTI1 and TELO2. SCF(FBXO10) direct ubiquitination of BCL2.
S-phase kinase-associated protein 2 (SKP2, UniProt Q13309). Substrate recognition component of a SCF (SKP1-CUL1-F-box protein) E3 ubiquitin-protein ligase complex which mediates the ubiquitination and subsequent proteasomal degradation of target proteins involved in cell cycle progression, signal transduction and transcription. Specifically recognizes phosphorylated CDKN1B/p27kip and is involved in regulation of G1/S transition. Degradation of CDKN1B/p27kip also requires CKS1. Recognizes target proteins ORC1, CDT1, RBL2, KMT2A/MLL1, CDK9, RAG2, FOXO1, UBP43, and probably MYC, TOB1 and TAL1. Degradation of TAL1 also requires STUB1. Recognizes CDKN1A in association with CCNE1 or CCNE2 and CDK2. Promotes ubiquitination and destruction of CDH1 in a CK1-Dependent Manner, thereby regulating cell migration.
Signal-transducing adaptor protein 1 (STAP1, UniProt Q9ULZ2). In BCR signaling, appears to function as a docking protein acting downstream of TEC and participates in a positive feedback loop by increasing the activity of TEC.